Caption: Routes of administration, lesion-associated PK barriers, and delivery strategies for next-generation anti-TB therapies. Next-generation agents, including BTZ043 (DprE1 inhibition), SQ109 (MmpL3 inhibition), bedaquiline (ATP synthase inhibition), and pretomanid (nitroimidazole prodrug), target essential pathways in M. tuberculosis. Following administration, drug distribution is strongly influenced by pulmonary lesion architecture. Granulomas commonly contain caseous necrosis, lipid-rich regions, hypoxia, and low pH, all of which limit drug penetration and reduce exposure at intracellular and intralesional bacterial sites. The schematic illustrates how delivery approaches such as nanocarriers, inhalable formulations, and long-acting injectables are designed to overcome these PK barriers by improving lung targeting, macrophage uptake, and sustained local drug release. These strategies aim to enhance therapeutic efficacy while reducing systemic toxicity and supporting shorter, safer, and more accessible treatment regimens
Paper: Advancing Tuberculosis Treatment with Next-Generation Drugs and Smart Delivery Systems. Ayman Elbehiry, et al. Pharmaceutics. 2026 Jan;18(1). PMC12845121, F1
Pathway figure: Routes of administration, lesion-associated PK barriers, and delivery strategies for next-generation anti-TB therapies
